glucosinolate biosynthesis from homomethionine

Source: MetaCyc pathway diagram

Identifier: PWY-1187

Processes:
1. 2 O2 + 2 a reduced [NADPH-hemoprotein reductase] + L-homomethionine => (E)-4-(methylsulfanyl)butanal oxime + 3 H2O + CO2 + 2 an oxidized [NADPH-hemoprotein reductase]
   catalysed by: CYP79F2; CYP79F1
2. (E)-4-(methylsulfanyl)butanal oxime + O2 + a reduced [NADPH-hemoprotein reductase] => an oxidized [NADPH-hemoprotein reductase] + 1-(methylsulfanyl)-4-aci-nitrobutane + H2O
3. glutathione + 1-(methylsulfanyl)-4-aci-nitrobutane => H2O + (E)-1-(glutathion-S-yl)-N-hydroxy-ω-(methylsulfanyl)butan-1-imine
4. H2O + (E)-1-(glutathion-S-yl)-N-hydroxy-ω-(methylsulfanyl)butan-1-imine => glu + (E)-1-(L-cysteinylglycin-S-yl)-N-hydroxy-ω-(methylsulfanyl)butan-1-imine
   catalysed by: AT4G30530
5. (E)-1-(L-cysteinylglycin-S-yl)-N-hydroxy-ω-(methylsulfanyl)butan-1-imine + H2O => gly + (E)-1-(L-cystein-S-yl)-N-hydroxy-ω-(methylsulfanyl)butan-1-imine
6. (E)-1-(L-cystein-S-yl)-N-hydroxy-ω-(methylsulfanyl)butan-1-imine + H2O => (E)-N-hydroxy-4-(methylsulfanyl)butimidothioate + pyruvate + ammonium
   catalysed by: AT2G20610
7. (E)-1-(L-cysteinylglycin-S-yl)-N-hydroxy-ω-(methylsulfanyl)butan-1-imine + H2O => (E)-N-hydroxy-4-(methylsulfanyl)butimidothioate + L-seryl-glycine
   catalysed by: AT2G20610
8. UDP-α-D-glucose + (E)-N-hydroxy-4-(methylsulfanyl)butimidothioate => UDP + H+ + 3-(methylsulfanyl)propyl-desulfoglucosinolate
   catalysed by: UGT74B1
9. 3-(methylsulfanyl)propyl-desulfoglucosinolate + PAPS => glucoiberverin + 3',5'-ADP + H+
   catalysed by: AtST5c; AtST5b
10. H+ + glucoiberverin + O2 + NADPH => glucoiberin + NADP+ + H2O
11. O2 + H2O + glucoiberin => H+ + methanesulfonate + 3-hydroxypropyl-glucosinolate
   catalysed by: AOP3
12. sinapoyl-CoA + 3-hydroxypropyl-glucosinolate => 3-sinapoyloxypropylglucosinolate + coenzyme A
13. benzoyl-CoA + 3-hydroxypropyl-glucosinolate => glucomalcommin + coenzyme A
14. O2 + glucoiberin => methanesulfonate + H+ + sinigrin
   catalysed by: ω-(methylsulfinyl)alkyl glucosinolate dioxygenase
